4-oxo-2-nonenal
organism not stated, Comparative Toxicogenomics Database, MeSH C403894

Interactions in context:
- AKR1C1 protein results in decreased susceptibility to 4-oxo-2-nonenal (PMID 23165153)
- AKR1C1 protein results in increased reduction of 4-oxo-2-nonenal (PMID 23165153)
- AKR1C3 protein results in decreased susceptibility to 4-oxo-2-nonenal (PMID 23165153)
- AKR1C3 protein results in increased reduction of 4-oxo-2-nonenal (PMID 23165153)
